A lipid-related gene of Macaca mulatta (LIPID MAPS Proteome Database).

KEGG pathways: Fat digestion and absorption; Vitamin digestion and absorption
GO function: cholesterol transporter activity (IEA); heparin binding (IEA); phospholipid binding (IEA)
GO process: artery morphogenesis (IEA); cholesterol efflux (IEA); cholesterol homeostasis (IEA); cholesterol metabolic process (IEA); fertilization (IEA); in utero embryonic development (IEA); lipoprotein biosynthetic process (IEA); lipoprotein catabolic process (IEA); lipoprotein transport (IEA); low-density lipoprotein particle clearance (IEA); low-density lipoprotein particle remodeling (IEA); nervous system development (IEA); positive regulation of cholesterol storage (IEA); positive regulation of macrophage derived foam cell differentiation (IEA); post-embryonic development (IEA); regulation of cholesterol biosynthetic process (IEA); response to virus (IEA); sperm motility (IEA); spermatogenesis (IEA); triglyceride catabolic process (IEA); triglyceride mobilization (IEA)
GO component: Golgi apparatus (IEA); actin cytoskeleton (IEA); endoplasmic reticulum (IEA); intermediate-density lipoprotein particle (IEA); low-density lipoprotein particle (IEA); mature chylomicron (IEA); plasma membrane (IEA); very-low-density lipoprotein particle (IEA)
Domains: Apolipoprotein B100 C-terminal; Lipid transport protein, N-terminal; Lipid transport protein, beta-sheet shell; Lipid transport, open beta-sheet; Vitellinogen, beta-sheet N-terminal; Vitellinogen, open beta-sheet; Vitellinogen, open beta-sheet, subdomain 1; Vitellinogen, open beta-sheet, subdomain 2; Vitellinogen, superhelical

Together, these records describe APOB, apolipoprotein B (including Ag(x) antigen) (Macaca mulatta).